Organism: Prochlorococcus marinus (strain MIT 9301)

Sub-pathway: L-isoleucine from 2-oxobutanoate
Step 2 of 4: Ketol-acid reductoisomerase (NADP(+)), gene ilvC (P9301_15011), UniProt A3PEE9, EC 1.1.1.86
  (2R)-2,3-dihydroxy-3-methylbutanoate + NADP(+) = (2S)-2-acetolactate + NADPH + H(+) [RHEA:22068]
  (2R,3R)-2,3-dihydroxy-3-methylpentanoate + NADP(+) = (S)-2-ethyl-2-hydroxy-3-oxobutanoate + NADPH + H(+) [RHEA:13493]
  Cofactors: Mg(2+)
  Function: Involved in the biosynthesis of branched-chain amino acids (BCAA). Catalyzes an alkyl-migration followed by a ketol-acid reduction of (S)-2-acetolactate (S2AL) to yield (R)-2,3-dihydroxy-isovalerate. In the isomerase reaction, S2AL is rearranged via a Mg-dependent methyl migration to produce 3-hydroxy-3-methyl-2-ketobutyrate (HMKB). In the reductase reaction, this 2-ketoacid undergoes a metal-dependent reduction by NADPH to yield (R)-2,3-dihydroxy-isovalerate.
  Evidence for the pathway: by sequence model
Step 3 of 4: Dihydroxy-acid dehydratase, gene ilvD (P9301_08341), UniProt A3PCI2, EC 4.2.1.9
  (2R)-2,3-dihydroxy-3-methylbutanoate => 3-methyl-2-oxobutanoate + H2O [RHEA:24809]
  (2R,3R)-2,3-dihydroxy-3-methylpentanoate => (S)-3-methyl-2-oxopentanoate + H2O [RHEA:27694]
  Cofactors: [2Fe-2S] cluster, Mg(2+)
  Evidence for the pathway: by sequence model

Pathway: L-isoleucine biosynthesis (amino-acid biosynthesis) in Prochlorococcus marinus (strain MIT 9301).
